EC 5.1.3.16: UDP-glucosamine 4-epimerase

Class: Isomerases (EC 5.-.-.-) > Racemases and epimerases (EC 5.1.-.-) > Acting on carbohydrates and derivatives (EC 5.1.3.-)
Reaction catalysed:
- UDP-alpha-D-glucosamine = UDP-alpha-D-galactosamine
Rhea reactions: UDP-alpha-D-glucosamine = UDP-alpha-D-galactosamine (RHEA:23492)
